toluene,NADH:oxygen oxidoreductase (2,3-dihydroxylating)
KEGG reaction R03560

[Equation]
Toluene + Oxygen + NADH + H+ <=> o-Cresol + NAD+ + H2O

[Compounds]
  H2O (C00001, H2O)
  NAD+ (C00003, C21H28N7O14P2)
  NADH (C00004, C21H29N7O14P2)
  Oxygen (C00007, O2)
  H+ (C00080, H)
  Toluene (C01455, C7H8)
  o-Cresol (C01542, C7H8O)

[Substrate-product pairs]
  NADPH / NADP+ (RC00001)
  Toluene / o-Cresol (RC00046)

[Pathways]
  Toluene degradation (map00623)
  Metabolic pathways (map01100)
  Microbial metabolism in diverse environments (map01120)
  Degradation of aromatic compounds (map01220)

[Enzymes]
  toluene 2-monooxygenase (EC 1.14.13.243)

[Orthologs]
  phenol/toluene 2-monooxygenase (NADH) P3/A3 (dmpN, poxD, K16242)
  phenol/toluene 2-monooxygenase (NADH) P1/A1 (dmpL, poxB, K16243)
  phenol/toluene 2-monooxygenase (NADH) P2/A2 (dmpM, poxC, K16244)
  phenol/toluene 2-monooxygenase (NADH) P4/A4 (dmpO, poxE, K16245)
  phenol/toluene 2-monooxygenase (NADH) P5/A5 (dmpP, poxF, K16246)
  phenol/toluene 2-monooxygenase (NADH) P0/A0 (dmpK, poxA, K16249)
